MNXR180807: phospholipid: diacylglycerol acyltransferase (16:0)

Reaction: 1,2-Diacyl-sn-glycerol (1,2-di-(11Z)-octadecenoyl, 18:1(11Z)/18:1(11Z)) + 1-(11Z)-octadecenoyl,2-hexadecanoyl-sn-glycerol 3-phosphate = Triacylglycerol (18:1(11Z)/18:1(11Z)/16:0) + 1-octadec-11-enoyl-sn-glycerol 3-phosphate
Not balanced or not checked.
Compounds:
- 1,2-Diacyl-sn-glycerol (1,2-di-(11Z)-octadecenoyl, 18:1(11Z)/18:1(11Z)) (MNXM145577; biggM:12dgr18111Z18111Z)
- 1-(11Z)-octadecenoyl,2-hexadecanoyl-sn-glycerol 3-phosphate (MNXM145696; biggM:pa18111Z160)
- Triacylglycerol (18:1(11Z)/18:1(11Z)/16:0) (MNXM728752; seedM:cpd30581)
- 1-octadec-11-enoyl-sn-glycerol 3-phosphate (MNXM732146; seedM:cpd15328)

The same reaction in each source database:
- ModelSEED rxn35048 (phospholipid: diacylglycerol acyltransferase (16:0); R_PLDAGAT18111Z18111Z1601): 1,2-Diacyl-sn-glycerol (1,2-di-(11Z)-octadecenoyl, 18:1(11Z)/18:1(11Z)) + 1-(11Z)-octadecenoyl,2-hexadecanoyl-sn-glycerol 3-phosphate = 1-octadec-11-enoyl-sn-glycerol 3-phosphate + Triacylglycerol (18:1(11Z)/18:1(11Z)/16:0)
